EC 3.4.14.5: dipeptidyl-peptidase IV (BRENDA) (part 16 of 33)
Reaction: release of an N-terminal dipeptide, Xaa-Yaa-/-Zaa-, from a polypeptide, preferentially when Yaa is Pro, provided Zaa is neither Pro nor hydroxyproline
IC50 in Homo sapiens: 0.0000681 mM for (S)-1-(2-(2-(3-tert-butyl-2-oxoimidazolidin-1-yl)ethylamino)acetyl)pyrrolidine-2-carbonitrile (in 25 mM HEPES,140 mM NaCl, 1% bovine serum albumin, 80 mM MgCl2, at 25°C) [Wang 2009]; 0.0000686 mM for (S)-1-(2-(2-(3-cyclohexyl-2-oxoimidazolidin-1-yl)ethylamino)acetyl)pyrrolidine-2-carbonitrile (in 25 mM HEPES,140 mM NaCl, 1% bovine serum albumin, 80 mM MgCl2, at 25°C) [Wang 2009]; 0.0000824 mM for (S)-1-(2-(2-(3-(4-methoxyphenyl)-2-oxoimidazolidin-1-yl)ethylamino)acetyl)pyrrolidine-2-carbonitrile (in 25 mM HEPES,140 mM NaCl, 1% bovine serum albumin, 80 mM MgCl2, at 25°C) [Wang 2009]; 0.0001336 mM for (S)-1-(2-(2-(3-(2-fluorophenyl)-2-oxoimidazolidin-1-yl)ethylamino)acetyl)pyrrolidine-2-carbonitrile (in 25 mM HEPES,140 mM NaCl, 1% bovine serum albumin, 80 mM MgCl2, at 25°C) [Wang 2009]; 0.0001656 mM for (S)-1-(2-(2-(2-oxo-3-(3,4,5-trimethoxyphenyl)imidazolidin-1-yl)ethylamino)acetyl)pyrrolidine-2-carbonitrile (in 25 mM HEPES,140 mM NaCl, 1% bovine serum albumin, 80 mM MgCl2, at 25°C) [Wang 2009]; 0.0133 mM for Berberine (in Tris buffer (pH 7.5, 50 mM), at 37°C) [Al-masri 2009]; 0.0000003 mM for [(2R,4R)-1-(L-arginyl)-4-hydroxypyrrolidin-2-yl]boronic acid (pH 7.8, temperature not specified in the publication) [Wu 2012]; 0.000016 mM for (2R,4R)-2-(dihydroxyboranyl)-4-hydroxypyrrolidin-1-yl (4S)-4-hydroxy-L-prolinate (pH 7.8, temperature not specified in the publication) [Wu 2012]; 0.0000046 mM for 6-(aminomethyl)-1,3-dimethyl-7-(morpholin-4-yl)pyrido[2,3-d]pyrimidine-2,4(1H,3H)-dione (pH not specified in the publication, temperature not specified in the publication) [Lam 2012]; 0.0000048 mM for 7-amino-6-(aminomethyl)-5-(2-bromo-5-fluorophenyl)-1,3-dimethylpyrido[2,3-d]pyrimidine-2,4(1H,3H)-dione (pH not specified in the publication, temperature not specified in the publication) [Lam 2012]; 0.0000099 mM for 6-(aminomethyl)-1,3-dimethyl-7-(1-methylpiperazinium)pyrido[2,3-d]pyrimidine-2,4(1H,3H)-dione (pH not specified in the publication, temperature not specified in the publication) [Lam 2012]; 0.00002 mM for 7-amino-6-(aminomethyl)-5-(2-fluoro-6-methoxyphenyl)-1,3-dimethylpyrido[2,3-d]pyrimidine-2,4(1H,3H)-dione (pH not specified in the publication, temperature not specified in the publication) [Lam 2012]; 0.00456 mM for ethyl-2-(4-(((S)-1-((S)-2-amino-(4-fluorophenyl)propanoyl)pyrrolidine-2-carboxamido)-methyl)phenoxy)acetate (pH 7.5, temperature not specified in the publication) [Zhang 2012]; 0.0084 mM for ethyl-2-(4-(((S)-1-((S)-2-amino-3-(2-fluorophenyl)propanoyl)pyrrolidine-2-carboxamido)-methyl)phenoxy)acetate (pH 7.5, temperature not specified in the publication) [Zhang 2012]
IC50 in Homo sapiens: 0.00025 mM for 2-([2-(4-aminopiperidin-1-yl)-2-oxoethyl]sulfanyl)-4-hydroxy-6-phenylpyrimidine-5-carbonitrile (pH not specified in the publication, 37°C) [Sharma 2013]; 0.00032 mM for 2-(2-[4-(4-chloro-phenyl)-piperazin-1-yl]-2-oxoethylsulfanyl)-4-hydroxy-6-phenyl-pyrimidine-5-carbonitrile (pH not specified in the publication, 37°C) [Sharma 2013]; 0.000031 mM for N-[(3R)-3-amino-4-(2,4,5-trifluorophenyl)butyl]-6-(trifluoromethyl)-3,4-dihydropyrrolo[1,2-a]pyrazine-2(1H)-carboxamide (pH 7.5, temperature not specified in the publication) [Zhu 2013]; 0.329 mM for Lys-Ala-Val-Gly-Glu-Pro-Pro-Leu-Phe (pH 8.0, 37°C) [Zhang 2019]; 0.647 mM for Ala-Ala-Leu-Glu-Gln-Thr-Glu-Arg (pH 8.0, 37°C) [Zhang 2019]
KM in Homo sapiens: 0.66 mM for Gly-Pro-2-naphthylamide [Caporale 1985]; 0.82 mM for Ala-Ala-2-naphthylamide [Caporale 1985]; 0.016 mM for Lys-Pro-4-methoxy-2-naphthylamide [Püschel 1982]; 0.018 mM for Gly-Pro-4-methoxy-2-naphthylamide [Püschel 1982]; 0.019 mM for Phe-Pro-2-naphthylamide [Püschel 1982]; 0.02 mM for Phe-Ala-Pro-2-naphthylamide [Püschel 1982]; 1 mM for Ala-Ala-2-naphthylamide [Püschel 1982]; 0.36 mM for Gly-Pro-4-nitroanilide [Kojima 1980]; 0.17 mM for Gly-Pro-3,5-dibromo-4-hydroxyanilide [Shibuya-Saruta 1996]; 0.125 mM for N-tosyl-Gly-L-Pro-7-amido-4-methylcoumarin [Chikuma 1990]; 0.063 mM for Gly-Pro-7-amido-4-methylcoumarin (pH 7.6, 30°C, recombinant soluble enzyme) [Baer 2003]; 0.165 mM for Gly-Pro-4-nitroanilide (pH 7.6, 30°C, recombinant soluble enzyme) [Baer 2003]; 2.74 mM for Ala-Ala-4-nitroanilide (pH 7.6, 30°C, recombinant soluble enzyme) [Baer 2003]; kinetics [Kuehn-Wache 2003, Lorey 2003]; 0.022 mM for Ala-Pro-7-amido-4-methylcoumarin (pH 7.5, 37°C) [Leiting 2003]; 0.034 mM for norleucine-Pro-7-amido-4-methylcoumarin (pH 7.5, 37°C) [Leiting 2003]; 0.035 mM for Lys-Pro-7-amido-4-methylcoumarin (pH 7.5, 37°C) [Leiting 2003]; 0.035 mM for norleucine-Pro-rhodamine (pH 7.5, 37°C) [Leiting 2003]; 0.063 mM for Gly-Pro-7-amido-4-methylcoumarin (pH 7.5, 37°C) [Leiting 2003]; 0.013 mM for Ala-Pro-7-amido-4-methylcoumarin (pH 7.4, mutant N685A, expressed in Sf9 cells) [Aertgeerts 2004a]; 0.013 mM for Ala-Pro-7-amido-4-trifluoromethylcoumarin (pH 7.4, mutant enzyme N685A expressed in Sf9 cells) [Aertgeerts 2004a]; 0.014 mM for Ala-Pro-7-amido-4-methylcoumarin (pH 7.4, wild-type soluble enzyme, mutant N92A, N150A, N229A, N281A, N321A and N520A, expressed in Sf9 cells) [Aertgeerts 2004a]; 0.014 mM for Ala-Pro-7-amido-4-trifluoromethylcoumarin (pH 7.4, mutant enzyme N150A expressed in Sf9 cells) [Aertgeerts 2004a]; 0.014 mM for Ala-Pro-7-amido-4-trifluoromethylcoumarin (pH 7.4, mutant enzyme N229A expressed in Sf9 cells) [Aertgeerts 2004a]; 0.014 mM for Ala-Pro-7-amido-4-trifluoromethylcoumarin (pH 7.4, mutant enzyme N281A expressed in Sf9 cells) [Aertgeerts 2004a]; 0.014 mM for Ala-Pro-7-amido-4-trifluoromethylcoumarin (pH 7.4, mutant enzyme N321A expressed in Sf9 cells) [Aertgeerts 2004a]; 0.014 mM for Ala-Pro-7-amido-4-trifluoromethylcoumarin (pH 7.4, mutant enzyme N520A expressed in Sf9 cells) [Aertgeerts 2004a]; 0.014 mM for Ala-Pro-7-amido-4-trifluoromethylcoumarin (pH 7.4, mutant enzyme N92A expressed in Sf9 cells) [Aertgeerts 2004a]; 0.014 mM for Ala-Pro-7-amido-4-trifluoromethylcoumarin (pH 7.4, wild-type enzyme expressed in Sf9 cells) [Aertgeerts 2004a]
KM in Homo sapiens: 0.015 mM for Ala-Pro-7-amido-4-methylcoumarin (pH 7.4, mutant N229A and N685A, expressed in Hi5 cells) [Aertgeerts 2004a]; 0.015 mM for Ala-Pro-7-amido-4-methylcoumarin (pH 7.4, mutant N85A and N219A, expressed in Sf9 cells) [Aertgeerts 2004a]; 0.015 mM for Ala-Pro-7-amido-4-trifluoromethylcoumarin (pH 7.4, mutant enzyme N219A expressed in Sf9 cells) [Aertgeerts 2004a]; 0.015 mM for Ala-Pro-7-amido-4-trifluoromethylcoumarin (pH 7.4, mutant enzyme N85A expressed in Sf9 cells) [Aertgeerts 2004a]; 0.016 mM for Ala-Pro-7-amido-4-methylcoumarin (pH 7.4, wild-type soluble enzyme and mutant N85A, expressed in Hi5 cells) [Aertgeerts 2004a]; 0.017 mM for Ala-Pro-7-amido-4-methylcoumarin (pH 7.4, mutant N92A, N150A, and N520A, expressed in Hi5 cells) [Aertgeerts 2004a]; 0.018 mM for Ala-Pro-7-amido-4-methylcoumarin (pH 7.4, mutant N321A, expressed in Hi5 cells) [Aertgeerts 2004a]; 0.019 mM for Ala-Pro-7-amido-4-methylcoumarin (pH 7.4, mutant N219A, expressed in Hi5 cells) [Aertgeerts 2004a]; 0.02 mM for Ala-Pro-7-amido-4-methylcoumarin (pH 7.4, mutant N281A, expressed in Hi5 cells) [Aertgeerts 2004a]; 0.131 mM for Gly-Pro-4-nitroanilide (pH 7.4, mutant N520A, expressed in Hi5 cells) [Aertgeerts 2004a]; 0.138 mM for Gly-Pro-4-nitroanilide (pH 7.4, wild-type soluble enzyme, expressed in Hi5 cells) [Aertgeerts 2004a]; 0.142 mM for Gly-Pro-4-nitroanilide (pH 7.4, mutant N520A, expressed in Sf9 cells) [Aertgeerts 2004a]; 0.142 mM for Gly-Pro-4-nitroanilide (pH 7.4, mutant N685A, expressed in Hi5 cells) [Aertgeerts 2004a]; 0.143 mM for Gly-Pro-4-nitroanilide (pH 7.4, mutant N150A, expressed in Sf9 cells) [Aertgeerts 2004a]; 0.143 mM for Gly-Pro-4-nitroanilide (pH 7.4, mutant N92A, expressed in Hi5 cells) [Aertgeerts 2004a]; 0.144 mM for Gly-Pro-4-nitroanilide (pH 7.4, mutant N219A, expressed in Sf9 cells) [Aertgeerts 2004a]; 0.145 mM for Gly-Pro-4-nitroanilide (pH 7.4, mutant N229A, expressed in Hi5 cells) [Aertgeerts 2004a]; 0.146 mM for Gly-Pro-4-nitroanilide (pH 7.4, mutant N321A, expressed in Hi5 cells) [Aertgeerts 2004a]; 0.147 mM for Gly-Pro-4-nitroanilide (pH 7.4, mutant N92A, expressed in Sf9 cells) [Aertgeerts 2004a]; 0.149 mM for Gly-Pro-4-nitroanilide (pH 7.4, mutant N85A, expressed in Hi5 cells) [Aertgeerts 2004a]; 0.151 mM for Gly-Pro-4-nitroanilide (pH 7.4, mutant N150A, expressed in Hi5 cells) [Aertgeerts 2004a]; 0.151 mM for Gly-Pro-4-nitroanilide (pH 7.4, mutant N229A, expressed in Sf9 cells) [Aertgeerts 2004a]; 0.152 mM for Gly-Pro-4-nitroanilide (pH 7.4, mutant N685A, expressed in Sf9 cells) [Aertgeerts 2004a]
KM in Homo sapiens: 0.155 mM for Gly-Pro-4-nitroanilide (pH 7.4, mutant N85A, expressed in Sf9 cells) [Aertgeerts 2004a]; 0.156 mM for Gly-Pro-4-nitroanilide (pH 7.4, mutant N321A, expressed in Sf9 cells) [Aertgeerts 2004a]; 0.159 mM for Gly-Pro-4-nitroanilide (pH 7.4, mutant N281A, expressed in Sf9 cells) [Aertgeerts 2004a]; 0.16 mM for Gly-Pro-4-nitroanilide (pH 7.4, mutant N219A, expressed in Hi5 cells) [Aertgeerts 2004a]; 0.168 mM for Gly-Pro-4-nitroanilide (pH 7.4, mutant N281A, expressed in Hi5 cells) [Aertgeerts 2004a]; 0.17 mM for Gly-Pro-4-nitroanilide (pH 7.4, wild-type soluble enzyme, expressed in Sf9 cells) [Aertgeerts 2004a]; 0.0148 mM for Ala-Pro-7-amido-4-trifluoromethyl coumarin (pH 7.8, 25°C, glycosylated recombinant soluble enzyme ectodomain) [Thoma 2003]; 0.0155 mM for Ala-Pro-7-amido-4-trifluoromethyl coumarin (pH 7.8, 25°C, deglycosylated recombinant soluble enzyme ectodomain bound to adenosine deaminase) [Thoma 2003]; 0.0172 mM for Ala-Pro-7-amido-4-trifluoromethyl coumarin (pH 7.8, 25°C, deglycosylated recombinant soluble enzyme ectodomain) [Thoma 2003]; 0.159 mM for Gly-Pro-glycinamide [Balzarini 2004]; 1.43 mM for Gly-Pro-4-nitroanilide (pH 7.4, wild-type enzyme) [Bjelke 2004]; 44.08 mM for Gly-Pro-4-nitroanilide (pH 7.4, mutant enzymeY547F) [Bjelke 2004]; 0.05 mM for Gly-Pro-p-nitroanilide (monomeric mutant enzyme F713A) [Chien 2006]; 0.054 mM for Gly-Pro-p-nitroanilide (monomeric mutant enzymeF730A) [Chien 2006]; 0.056 mM for Gly-Pro-p-nitroanilide (dimeric mutant enzyme F730A) [Chien 2006]; 0.076 mM for Gly-Pro-p-nitroanilide (monomeric mutant enzyme V724A) [Chien 2006]; 0.088 mM for Gly-Pro-p-nitroanilide (dimeric mutant enzyme C724A) [Chien 2006]; 0.089 mM for Gly-Pro-p-nitroanilide (monomeric mutant enzyme Y735A) [Chien 2006]; 0.09 mM for Gly-Pro-p-nitroanilide (dimeric rDPP-IV) [Chien 2006]; 0.09 mM for Gly-Pro-p-nitroanilide (monomeric mutant enzyme W734A) [Chien 2006]; 0.008 mM for L-Lys-L-Pro-p-nitroanilide (wild type enzyme, in PBS, pH 8.0) [Tang 2009]; 0.014 mM for L-Leu-L-Pro-p-nitroanilide (wild type enzyme, in PBS, pH 8.0) [Tang 2009]; 0.014 mM for L-Arg-L-Pro-p-nitroanilide (wild type enzyme, in PBS, pH 8.0) [Tang 2009]; 0.018 mM for L-Met-L-Pro-p-nitroanilide (wild type enzyme, in PBS, pH 8.0) [Tang 2009]; 0.073 mM for L-Lys-L-Pro-p-nitroanilide (mutant enzyme F842A, in PBS, pH 8.0) [Tang 2009]; 0.099 mM for L-Ala-L-Pro-p-nitroanilide (wild type , in PBS, pH 8.0) [Tang 2009]; 0.102 mM for Gly-L-Pro-p-nitroanilide (wild type enzyme, in PBS, pH 8.0) [Tang 2009]
KM in Homo sapiens: 0.127 mM for L-Leu-L-Pro-p-nitroanilide (mutant enzyme F842A, in PBS, pH 8.0) [Tang 2009]; 0.189 mM for L-Ser-L-Pro-p-nitroanilide (wild type enzyme, in PBS, pH 8.0) [Tang 2009]; 0.337 mM for L-Asn-L-Pro-p-nitroanilide (wild type enzyme, in PBS, pH 8.0) [Tang 2009]; 0.432 mM for L-Ala-L-Pro-p-nitroanilide (mutant enzyme F842A, in PBS, pH 8.0) [Tang 2009]; 1.244 mM for L-Glu-L-Pro-p-nitroanilide (wild type enzyme, in PBS, pH 8.0) [Tang 2009]; 0.014 mM for BRI peptide (1-23) (in 40 mM HEPES-buffer, pH 7.4, at 37°C) [Jost 2009]; 0.025 mM for L-Val-L-Pro-6-aminoquinolide (purified CD26) [Diez-Torrubia 2010]; 0.03 mM for L-Val-L-Pro-doxorubicin (purified CD26) [Diez-Torrubia 2010]; 0.056 mM for L-Val-L-Pro-L-Val-L-Pro-Ara-A (purified CD26) [Diez-Torrubia 2010]; 0.524 mM for L-Asp-L-Pro-6-aminoquinolide (purified CD26) [Diez-Torrubia 2010]
kcat in Homo sapiens: 810 s-1 for Gly-Pro-3,5-dibromo-4-hydroxyanilide [Shibuya-Saruta 1996]; 3-6 s-1 for Ala-Pro-7-amido-4-methylcoumarin (pH 7.4, mutant N520A, expressed in Hi5 cells) [Aertgeerts 2004a]; 9 s-1 for Ala-Pro-7-amido-4-methylcoumarin (pH 7.4, mutant N321A, expressed in Sf9 cells) [Aertgeerts 2004a]; 9 s-1 for Ala-Pro-7-amido-4-trifluoromethylcoumarin (pH 7.4, mutant enzyme N321A expressed in Sf9 cells) [Aertgeerts 2004a]; 10 s-1 for Gly-Pro-4-nitroanilide (pH 7.4, mutant N321A, expressed in Sf9 cells) [Aertgeerts 2004a]; 12 s-1 for Ala-Pro-7-amido-4-methylcoumarin (pH 7.4, mutant N229A, expressed in Sf9 cells) [Aertgeerts 2004a]; 12 s-1 for Ala-Pro-7-amido-4-trifluoromethylcoumarin (pH 7.4, mutant enzyme N229A expressed in Sf9 cells) [Aertgeerts 2004a]; 13 s-1 for Gly-Pro-4-nitroanilide (pH 7.4, mutant N229A, expressed in Sf9 cells) [Aertgeerts 2004a]; 13 s-1 for Ala-Pro-7-amido-4-methylcoumarin (pH 7.4, mutant N520A, expressed in Sf9 cells) [Aertgeerts 2004a]; 13 s-1 for Ala-Pro-7-amido-4-trifluoromethylcoumarin (pH 7.4, mutant enzyme N520A expressed in Sf9 cells) [Aertgeerts 2004a]; 14 s-1 for Gly-Pro-4-nitroanilide (pH 7.4, mutant N520A, expressed in Sf9 cells) [Aertgeerts 2004a]; 15 s-1 for Ala-Pro-7-amido-4-methylcoumarin (pH 7.4, mutant N281A, expressed in Sf9 cells) [Aertgeerts 2004a]; 15 s-1 for Ala-Pro-7-amido-4-trifluoromethylcoumarin (pH 7.4, mutant enzyme N281A expressed in Sf9 cells) [Aertgeerts 2004a]; 16 s-1 for Gly-Pro-4-nitroanilide (pH 7.4, mutant N85A, expressed in Sf9 cells) [Aertgeerts 2004a]; 16 s-1 for Ala-Pro-7-amido-4-methylcoumarin (pH 7.4, mutant N85A, expressed in Sf9 cells) [Aertgeerts 2004a]; 16 s-1 for Ala-Pro-7-amido-4-trifluoromethylcoumarin (pH 7.4, mutant enzyme N85A expressed in Sf9 cells) [Aertgeerts 2004a]; 17 s-1 for Gly-Pro-4-nitroanilide (pH 7.4, mutant N281A, expressed in Sf9 cells) [Aertgeerts 2004a]; 18 s-1 for Ala-Pro-7-amido-4-methylcoumarin (pH 7.4, wild-type soluble enzyme, mutant N150A, N219A, and N92A, expressed in Sf9 cells) [Aertgeerts 2004a]; 18 s-1 for Ala-Pro-7-amido-4-trifluoromethylcoumarin (pH 7.4, mutant enzyme N150A expressed in Sf9 cells) [Aertgeerts 2004a]; 18 s-1 for Ala-Pro-7-amido-4-trifluoromethylcoumarin (pH 7.4, mutant enzyme N219A expressed in Sf9 cells) [Aertgeerts 2004a]; 18 s-1 for Ala-Pro-7-amido-4-trifluoromethylcoumarin (pH 7.4, mutant enzyme N92A expressed in Sf9 cells) [Aertgeerts 2004a]; 18 s-1 for Ala-Pro-7-amido-4-trifluoromethylcoumarin (pH 7.4, wild-type enzyme expressed in Sf9 cells) [Aertgeerts 2004a]
kcat in Homo sapiens: 19 s-1 for Ala-Pro-7-amido-4-methylcoumarin (pH 7.4, mutant N685A, expressed in Sf9 cells) [Aertgeerts 2004a]; 19 s-1 for Gly-Pro-4-nitroanilide (pH 7.4, mutant N92A, N150A, and N219A, expressed in Sf9 cells) [Aertgeerts 2004a]; 19 s-1 for Ala-Pro-7-amido-4-trifluoromethylcoumarin (pH 7.4, mutant enzyme N685A expressed in Sf9 cells) [Aertgeerts 2004a]; 20 s-1 for Gly-Pro-4-nitroanilide (pH 7.4, wild-type soluble enzyme, expressed in Sf9 cells) [Aertgeerts 2004a]; 21 s-1 for Gly-Pro-4-nitroanilide (pH 7.4, mutant N685A, expressed in Sf9 cells) [Aertgeerts 2004a]; 23 s-1 for Ala-Pro-7-amido-4-methylcoumarin (pH 7.4, wild-type soluble enzyme, expressed in Hi5 cells) [Aertgeerts 2004a]; 24 s-1 for Gly-Pro-4-nitroanilide (pH 7.4, wild-type soluble enzyme, expressed in Hi5 cells) [Aertgeerts 2004a]; 27 s-1 for Ala-Pro-7-amido-4-methylcoumarin (pH 7.4, mutant N85A, expressed in Hi5 cells) [Aertgeerts 2004a]; 30 s-1 for Ala-Pro-7-amido-4-methylcoumarin (pH 7.4, mutant N685A, expressed in Hi5 cells) [Aertgeerts 2004a]; 30 s-1 for Gly-Pro-4-nitroanilide (pH 7.4, mutant N85A, expressed in Hi5 cells) [Aertgeerts 2004a]; 31 s-1 for Ala-Pro-7-amido-4-methylcoumarin (pH 7.4, mutant N92A, expressed in Hi5 cells) [Aertgeerts 2004a]; 32 s-1 for Gly-Pro-4-nitroanilide (pH 7.4, mutant N685A, expressed in Hi5 cells) [Aertgeerts 2004a]; 34 s-1 for Ala-Pro-7-amido-4-methylcoumarin (pH 7.4, mutant N321A, expressed in Hi5 cells) [Aertgeerts 2004a]; 34 s-1 for Gly-Pro-4-nitroanilide (pH 7.4, mutant N92A, expressed in Hi5 cells) [Aertgeerts 2004a]; 35 s-1 for Gly-Pro-4-nitroanilide (pH 7.4, mutant N321A and N520A, expressed in Hi5 cells) [Aertgeerts 2004a]; 37 s-1 for Ala-Pro-7-amido-4-methylcoumarin (pH 7.4, mutant N150A, expressed in Hi5 cells) [Aertgeerts 2004a]; 40 s-1 for Gly-Pro-4-nitroanilide (pH 7.4, mutant N150A, expressed in Hi5 cells) [Aertgeerts 2004a]; 40 s-1 for Ala-Pro-7-amido-4-methylcoumarin (pH 7.4, mutant N229A and N281A, expressed in Hi5 cells) [Aertgeerts 2004a]; 42 s-1 for Ala-Pro-7-amido-4-methylcoumarin (pH 7.4, mutant N219A, expressed in Hi5 cells) [Aertgeerts 2004a]; 43 s-1 for Gly-Pro-4-nitroanilide (pH 7.4, mutant N229A and N281A, expressed in Hi5 cells) [Aertgeerts 2004a]; 45 s-1 for Gly-Pro-4-nitroanilide (pH 7.4, mutant N219A, expressed in Hi5 cells) [Aertgeerts 2004a]; 37.3 s-1 for Ala-Pro-7-amido-4-trifluoromethyl coumarin (pH 7.8, 25°C, glycosylated recombinant soluble enzyme ectodomain) [Thoma 2003]; 39.6 s-1 for Ala-Pro-7-amido-4-trifluoromethyl coumarin (pH 7.8, 25°C, deglycosylated recombinant soluble enzyme ectodomain bound to adenosine deaminase) [Thoma 2003]
kcat in Homo sapiens: 43.1 s-1 for Ala-Pro-7-amido-4-trifluoromethyl coumarin (pH 7.8, 25°C, deglycosylated recombinant soluble enzyme ectodomain) [Thoma 2003]; 5560 s-1 for Gly-Pro-4-nitroanilide (pH 7.4, mutant enzymeY547F) [Bjelke 2004]; 279000 s-1 for Gly-Pro-4-nitroanilide (pH 7.4, wild-type enzyme) [Bjelke 2004]; 0.05 s-1 for Gly-Pro-p-nitroanilide (monomeric mutant enzyme Y735A) [Chien 2006]; 0.2 s-1 for Gly-Pro-p-nitroanilide (monomeric mutant enzymeF730A) [Chien 2006]; 0.3 s-1 for Gly-Pro-p-nitroanilide (monomeric mutant enzyme W734A) [Chien 2006]; 0.5 s-1 for Gly-Pro-p-nitroanilide (monomeric mutant enzyme V724A) [Chien 2006]; 1.8 s-1 for Gly-Pro-p-nitroanilide (monomeric mutant enzyme F713A) [Chien 2006]; 2-8 s-1 for Gly-Pro-p-nitroanilide (dimeric mutant enzyme F730A) [Chien 2006]; 48 s-1 for Gly-Pro-p-nitroanilide (dimeric mutant enzyme C724A) [Chien 2006]; 87 s-1 for Gly-Pro-p-nitroanilide (dimeric rDPP-IV) [Chien 2006]; 0.4 s-1 for L-Lys-L-Pro-p-nitroanilide (mutant enzyme F842A, in PBS, pH 8.0) [Tang 2009]; 0.6 s-1 for L-Ala-L-Pro-p-nitroanilide (mutant enzyme F842A, in PBS, pH 8.0) [Tang 2009]; 1.9 s-1 for L-Leu-L-Pro-p-nitroanilide (mutant enzyme F842A, in PBS, pH 8.0) [Tang 2009]; 5 s-1 for L-Lys-L-Pro-p-nitroanilide (wild type enzyme, in PBS, pH 8.0) [Tang 2009]; 6.3 s-1 for L-Leu-L-Pro-p-nitroanilide (wild type enzyme, in PBS, pH 8.0) [Tang 2009]; 7 s-1 for L-Glu-L-Pro-p-nitroanilide (wild type enzyme, in PBS, pH 8.0) [Tang 2009]; 7.7 s-1 for L-Arg-L-Pro-p-nitroanilide (wild type enzyme, in PBS, pH 8.0) [Tang 2009]; 8.7 s-1 for L-Met-L-Pro-p-nitroanilide (wild type enzyme, in PBS, pH 8.0) [Tang 2009]; 11 s-1 for L-Asn-L-Pro-p-nitroanilide (wild type enzyme, in PBS, pH 8.0) [Tang 2009]; 18 s-1 for L-Ser-L-Pro-p-nitroanilide (wild type enzyme, in PBS, pH 8.0) [Tang 2009]; 20.3 s-1 for Gly-L-Pro-p-nitroanilide (wild type enzyme, in PBS, pH 8.0) [Tang 2009]; 33 s-1 for L-Ala-L-Pro-p-nitroanilide (wild type enzyme, in PBS, pH 8.0) [Tang 2009]; 5.2 s-1 for BRI peptide (1-23) (in 40 mM HEPES-buffer, pH 7.4, at 37°C) [Jost 2009]
Specific activity in Homo sapiens: 57.4 µmol/min/mg [Kojima 1980]; 19.1 µmol/min/mg [Iwaki-Egawa 1998]; 12.29 µmol/min/mg [De Meester 1992]; 48.5 µmol/min/mg [Chikuma 1990]; 32.3 µmol/min/mg (purified recombinant soluble enzyme) [Baer 2003]; 41.9 µmol/min/mg (purified native enzyme from serum) [Durinx 2000]; 0.01 µmol/min/mg (crude extract, in PBS, pH 8.0) [Tang 2009]; 0.8 µmol/min/mg (after 80fold purification, in PBS, pH 8.0) [Tang 2009]
Function in Homo sapiens: physiological function (DPPIV overexpression may lead to the reduced tumorigenicity and restoration of sensitivity to paclitaxel in epithelial ovarian carcinoma cells in vitro and in vivo) [Kajiyama 2010]; physiological function (Dipeptidyl peptidase IV expression level and activity is significantly increased by small activating RNA in JAR cells. Specific inhibitor diprotin A inhibits its activity at both basal and activated levels. Dipeptidyl peptidase IV does not regulate matrix metalloprotease MMP-9 expression but represses MMP-9 activity. The invading ability of JAR cells is reduced by by small activating RNA but increased by diprotin A) [Li 2014]; physiological function (in Insall chambers, dipeptidyl peptidase IV gradients below, similar to, and above the human serum dipeptidyl peptidase IV concentration cause movement of human neutrophils away from the higher concentration. A 1% dipeptidyl peptidase IV concentration difference between the front and back of the cell is sufficient to cause chemorepulsion. Neutrophil speed and viability are unaffected by dipeptidyl peptidase IV. Enzyme inhibitors block dipeptidyl peptidase IV-mediated chemorepulsion) [Herlihy 2013]; physiological function (the enzyme is implicated in the modulation of the bioavailability and thus the function of a number of biologically active peptides. It has the potential to modulate the paracrine signaling in the human Langerhans islets) [Busek 2015]
Expression in Homo sapiens: up-regulated (DPP IV activity isincreased in plasma of hypertensive patients with concomitant pulmonary hypertension and in atrial tissue of patients with chronic persistent atrial fibrillation) [Vanderheyden 2009]; down-regulated (DPIV expression is progressively downregulated in endometrial adenocarcinoma) [Yu 2010]; down-regulated (DPP-IV mRNA and protein levels are null or markedly reduced in non-small cell lung cancer cell lines, endometrial cancer, colon adenocarcinoma, and melanoma cells) [Kotackova 2009]; up-regulated (DPP-IV protein expression is up-regulated in thyroid cancer, lung cancer, follicular thyroid cancer, and glioma) [Kotackova 2009]; up-regulated (the activity of dipeptidyl peptidase IV is elevated up to 3fold in mucopolysacharidoses patients) [Beesley 2009]
Localisation in Homo sapiens: cytoplasmic membrane [Mentlein 1984]; membrane [Schön 1984]; microsome [Püschel 1982]; membrane (ectoenzyme in cell membrane of lymphocytes) [Schön 1987]; membrane (anchored) [Augustyns 1999]; membrane (membrane-bound enzyme loses its transmembrane domain upon release into the serum) [Iwaki-Egawa 1998]; extracellular (soluble form from seminal plasma and serum) [Oefner 2003]; membrane (type II transmembrane protein) [Oefner 2003, Aertgeerts 2004a]; membrane (type II membrane protein, bound, on the cell surface) [Hiramatsu 2003a]; membrane (bound) [Mrestani-Klaus 2000]; membrane (cell surface) [Kaehne 2000]; plasma membrane (type II transmembrane protein) [Baer 2003]; soluble [Baer 2003]; plasma membrane [Malik 2003, Durinx 2000, Kotackova 2009]; membrane (type II transmembrane enzyme) [Rasmussen 2003]; plasma membrane (transmembrane protein) [Thoma 2003]; membrane (integral membrane protein) [McIntosh 2008]; cell surface [Campbell 2008, Kajiyama 2010, Yu 2010, Maalouf 2010]; cytoplasm [Tang 2009]; membrane (in P and A549 cells the enzyme is associated with the plasmalemma while in SK-MES-1 cells it is bound to intracellular membranes) [Dimitrova 2012]; outer membrane (in P and A549 cells the enzyme is associated with the plasmalemma while in SK-MES-1 cells it is bound to intracellular membranes) [Dimitrova 2012]

References:
[Caporale 1985] Caporale, C.; Fontanella, A.; Petrilli, P.; Pucci, P.; Molinaro, M.F.; Picone, D.; Auricchio, S. Isolation and characterization of dipeptidyl peptidase IV from human meconium. Functional role of beta-casomorphins (1985), FEBS Lett., 184, 273-277.
[Mentlein 1984] Mentlein, R.; Heymann, E.; Scholz, W.; Feller, A.C.; Flad, H.D. Dipeptidyl peptidase IV as a new surface marker for a subpopulation of human T-lymphocytes (1984), Cell. Immunol., 89, 11-19.
[Schön 1984] Schön, E.; Demuth, H.U.; Barth, A.; Ansorge, S. Dipeptidyl peptidase IV of human lymphocytes. Evidence for specific hydrolysis of glycylproline p-nitroanilide in T-lymphocytes (1984), Biochem. J., 223, 255-258.
[Püschel 1982] Püschel, G.; Mentlein, R.; Heymann, E. Isolation and characterization of dipeptidyl peptidase IV from human placenta (1982), Eur. J. Biochem., 126, 359-365.
[Kojima 1980] Kojima, K.; Hama, T.; Kato, T.; Nagatsu, T. Rapid chromatographic purification of dipeptidyl peptidase IV in human submaxillary gland (1980), J. Chromatogr., 189, 233-240.
[Shibuya-Saruta 1996] Shibuya-Saruta, H.; Kasahara, Y.; Hashimoto, Y. Human serum dipeptidyl peptidase IV (DPPIV) and its unique properties (1996), J. Clin. Lab. Anal., 10, 435-440.
[Schön 1987] Schön, E.; Jahn, S.; Kiessig, S.T.; Demuth, H.U.; Neubert, K.; Barth, A.; von Baehr, R.; Ansorge, S. The role of dipeptidyl peptidase IV in human T lymphocyte activation. Inhibitors and antibodies against dipeptidyl peptidase IV suppress lymphocyte proliferation and immunoglobulin synthesis in vitro (1987), Eur. J. Immunol., 17, 1821-1826.
[Augustyns 1999] Augustyns, K.; Bal, G.; Thonus, G.; Belyaev, A.; Zhang, X.M.; Bollaert, W.; Lambeir, A.M.; Durinx, C.; Goossens, F.; Haemers, A. The unique properties of dipeptidyl-peptidase IV (DPP IV / CD26) and the therapeutic potential of DPP IV inhibitors (1999), Curr. Med. Chem., 6, 311-327.
[Iwaki-Egawa 1998] Iwaki-Egawa, S.; Watanabe, Y.; Kikuya, Y.; Fujimoto, Y. Dipeptidyl peptidase IV from human serum: purification, characterization, and N-terminal amino acid sequence (1998), J. Biochem., 124, 428-433.
[De Meester 1992] De Meester, I.; Vanhoof, G.; Hendriks, D.; Demuth, H.U.; Yaron, A.; Scharpe, S. Characterization of dipeptidyl peptidase IV (CD26) from human lymphocytes (1992), Clin. Chim. Acta, 210, 23-24.
[Chikuma 1990] Chikuma, T.; Hama, T.; Nagatsu, T.; Kumegawa, M.; Kato, T. Purification and properties of dipeptidyl peptidase IV from human urine (1990), Biol. Chem. Hoppe-Seyler, 371, 325-330.
[Oefner 2003] Oefner, C.; D'Arcy, A.; Mac Sweeney, A.; Pierau, S.; Gardiner, R.; Dale, G.E. High-resolution structure of human apo dipeptidyl peptidase IV/CD26 and its complex with 1-[([2-[(5-iodopyridin-2-yl)amino]-ethyl]amino)-acetyl]-2-cyano-(S)-pyrrol idine (2003), Acta Crystallogr. Sect. D, 59, 1206-1212.
[Hiramatsu 2003a] Hiramatsu, H.; Kyono, K.; Shima, H.; Fukushima, C.; Sugiyama, S.; Inaka, K.; Yamamoto, A.; Shimizu, R. Crystallization and preliminary X-ray study of human dipeptidyl peptidase IV (DPPIV) (2003), Acta Crystallogr. Sect. D, 59, 595-596.
[Mrestani-Klaus 2000] Mrestani-Klaus, C.; Fengler, A.; Faust, J.; Brandt, W.; Wrenger, S.; Reinhold, D.; Ansorge, S.; Neubert, K. N-terminal HIV-1 Tat nonapeptides as inhibitors of dipeptidyl peptidase IV. Conformational characterization (2000), Adv. Exp. Med. Biol., 477, 125-129.
[Kaehne 2000] Kaehne, T.; Reinhold, D.; Neubert, K.; Born, I.; Faust, J.; Ansorge, S. Signal transduction events induced or affected by inhibition of the catalytic activity of dipeptidyl peptidase IV (DP IV, CD26) (2000), Adv. Exp. Med. Biol., 477, 131-137.
[Baer 2003] Baer, J.W.; Gerhartz, B.; Hoffmann, T.; Rosche, F.; Demuth, H.U. Characterisation of human DP IV produced by a Pichia pastoris expression system (2003), Adv. Exp. Med. Biol., 524, 103-108.
[Kuehn-Wache 2003] Kuehn-Wache, K.; Hoffmann, T.; Manhart, S.; Brandt, W.; Demuth, H.U. The specificity of DP IV for natural substrates is peptide structure determined (2003), Adv. Exp. Med. Biol., 524, 57-63.
[Malik 2003] Malik, R.; Busek, P.; Mares, V.; Sevcik, J.; Kleibl, Z.; Sedo, A. Dipeptidyl peptidase-IV activity and/or structure homologues (DASH) in transformed neuroectodermal cells (2003), Adv. Exp. Med. Biol., 524, 95-102.
[Leiting 2003] Leiting, B.; Pryor, K.D.; Wu, J.K.; Marsilio, F.; Patel, R.A.; Craik, C.S.; Ellman, J.A.; Cummings, R.T.; Thornberry, N.A. Catalytic properties and inhibition of proline-specific dipeptidyl peptidases II, IV and VII (2003), Biochem. J., 371, 525-532.
[Durinx 2000] Durinx, C.; Lambeir, A.M.; Bosmans, E.; Falmagne, J.B.; Berghmans, R.; Haemers, A.; Scharpe, S.; De Meester, I. Molecular characterization of dipeptidyl peptidase activity in serum. Soluble CD26/dipeptidyl peptidase IV is responsible for the release of X-Pro dipeptides (2000), Eur. J. Biochem., 267, 5608-5613.
[Lorey 2003] Lorey, S.; Stockel-Maschek, A.; Faust, J.; Brandt, W.; Stiebitz, B.; Gorrell, M.D.; Kahne, T.; Mrestani-Klaus, C.; Wrenger, S.; Reinhold, D.; Ansorge, S.; Neubert, K. Different modes of dipeptidyl peptidase IV (CD26) inhibition by oligopeptides derived from the N-terminus of HIV-1 Tat indicate at least two inhibitor binding sites (2003), Eur. J. Biochem., 270, 2147-2156.
[Rasmussen 2003] Rasmussen, H.B.; Branner, S.; Wiberg, F.C.; Wagtmann, N. Crystal structure of human dipeptidyl peptidase IV/CD26 in complex with a substrate analog (2003), Nat. Struct. Biol., 10, 19-25.
[Aertgeerts 2004a] Aertgeerts, K.; Ye, S.; Shi, L.; Prasad, S.G.; Witmer, D.; Chi, E.; Sang, B.C.; Wijnands, R.A.; Webb, D.R.; Swanson, R.V. N-linked glycosylation of dipeptidyl peptidase IV (CD26): effects on enzyme activity, homodimer formation, and adenosine deaminase binding (2004), Protein Sci., 13, 145-154.
[Thoma 2003] Thoma, R.; Loffler, B.; Stihle, M.; Huber, W.; Ruf, A.; Hennig, M. Structural basis of proline-specific exopeptidase activity as observed in human dipeptidyl peptidase-IV (2003), Structure, 11, 947-959.
[Balzarini 2004] Balzarini, J.; Andersson, E.; Schols, D.; Proost, P.; Van Damme, J.; Svennerholm, B.; Horal, P.; Vahlne, A. Obligatory involvement of CD26/dipeptidyl peptidase IV in the activation of the antiretroviral tripeptide glycylprolylglycinamide (GPG-NH(2)) (2004), Int. J. Biochem. Cell Biol., 36, 1848-1859.
[Bjelke 2004] Bjelke, J.R.; Christensen, J.; Branner, S.; Wagtmann, N.; Olsen, C.; Kanstrup, A.B.; Rasmussen, H.B. Tyrosine 547 constitutes an essential part of the catalytic mechanism of dipeptidyl peptidase IV (2004), J. Biol. Chem., 279, 34691-34697.
[Chien 2006] Chien, C.; Tsai, C.; Lin, C.; Chou, C.; Chen, X. Identification of hydrophobic residues critical for DPP-IV dimerization (2006), Biochemistry, 45, 7006-7012.
[McIntosh 2008] McIntosh, C.H. Dipeptidyl peptidase IV inhibitors and diabetes therapy (2008), Front. Biosci., 13, 1753-1773.
[Campbell 2008] Campbell, T.B.; Broxmeyer, H.E. CD26 inhibition and hematopoiesis: a novel approach to enhance transplantation (2008), Front. Biosci., 13, 1795-1805.
[Tang 2009] Tang, H.K.; Tang, H.Y.; Hsu, S.C.; Chu, Y.R.; Chien, C.H.; Shu, C.H.; Chen, X. Biochemical properties and expression profile of human prolyl dipeptidase DPP9 (2009), Arch. Biochem. Biophys., 485, 120-127.
[Jost 2009] Jost, M.M.; Lamerz, J.; Tammen, H.; Menzel, C.; De Meester, I.; Lambeir, A.M.; Augustyns, K.; Scharpe, S.; Zucht, H.D.; Rose, H.; Juergens, M.; Schulz-Knappe, P.; Budde, P. In vivo profiling of DPP4 inhibitors reveals alterations in collagen metabolism and accumulation of an amyloid peptide in rat plasma (2009), Biochem. Pharmacol., 77, 228-237.
[Kajiyama 2010] Kajiyama, H.; Shibata, K.; Ino, K.; Mizutani, S.; Nawa, A.; Kikkawa, F. The expression of dipeptidyl peptidase IV (DPPIV/CD26) is associated with enhanced chemosensitivity to paclitaxel in epithelial ovarian carcinoma cells (2010), Cancer Sci., 101, 347-354.
[Vanderheyden 2009] Vanderheyden, M.; Bartunek, J.; Goethals, M.; Verstreken, S.; Lambeir, A.M.; De Meester, I.; Scharpe, S. Dipeptidyl-peptidase IV and B-type natriuretic peptide. From bench to bedside (2009), Clin. Chem. Lab. Med., 47, 248-252.
[Wang 2009] Wang, L.; Zhang, B.; Ji, J.; Li, B.; Yan, J.; Zhang, W.; Wu, Y.; Wang, X. Synthesis and evaluation of structurally constrained imidazolidin derivatives as potent dipeptidyl peptidase IV inhibitors (2009), Eur. J. Med. Chem., 44, 3318-3322.
[Yu 2010] Yu, D.M.; Yao, T.W.; Chowdhury, S.; Nadvi, N.A.; Osborne, B.; Church, W.B.; McCaughan, G.W.; Gorrell, M.D. The dipeptidyl peptidase IV family in cancer and cell biology (2010), FEBS J., 277, 1126-1144.
[Kotackova 2009] Kotackova, L.; Balaziova, E.; Sedo, A. Expression pattern of dipeptidyl peptidase IV activity and/or structure homologues in cancer (2009), Folia Biol. (Praha), 55, 77-84.
[Al-masri 2009] Al-masri, I.M.; Mohammad, M.K.; Tahaa, M.O. Inhibition of dipeptidyl peptidase IV (DPP IV) is one of the mechanisms explaining the hypoglycemic effect of berberine (2009), J. Enzyme Inhib. Med. Chem., 24, 1061-1066.
[Maalouf 2010] Maalouf, K.; Jia, J.; Rizk, S.; Brogden, G.; Keiser, M.; Das, A.; Naim, H.Y. A modified lipid composition in Fabry disease leads to an intracellular block of the detergent-resistant membrane-associated dipeptidyl peptidase IV (2010), J. Inherit. Metab. Dis., 33, 445-449.
[Diez-Torrubia 2010] Diez-Torrubia, A.; Garcia-Aparicio, C.; Cabrera, S.; De Meester, I.; Balzarini, J.; Camarasa, M.J.; Velazquez, S. Application of the dipeptidyl peptidase IV (DPPIV/CD26) based prodrug approach to different amine-containing drugs (2010), J. Med. Chem., 53, 559-572.
[Beesley 2009] Beesley, C.E.; Young, E.P.; Finnegan, N.; Jackson, M.; Mills, K.; Vellodi, A.; Cleary, M.; Winchester, B.G. Discovery of a new biomarker for the mucopolysaccharidoses (MPS), dipeptidyl peptidase IV (DPP-IV; CD26), by SELDI-TOF mass spectrometry (2009), Mol. Genet. Metab., 96, 218-224.
[Wu 2012] Wu, W.; Liu, Y.; Milo, L.J.; Shu, Y.; Zhao, P.; Li, Y.; Woznica, I.; Yu, G.; Sanford, D.G.; Zhou, Y.; Poplawski, S.E.; Connolly, B.A.; Sudmeier, J.L.; Bachovchin, W.W.; Lai, J.H. 4-Substituted boro-proline dipeptides: synthesis, characterization, and dipeptidyl peptidase IV, 8, and 9 activities (2012), Bioorg. Med. Chem. Lett., 22, 5536-5540.
[Lam 2012] Lam, B.; Zhang, Z.; Stafford, J.A.; Skene, R.J.; Shi, L.; Gwaltney, S.L. Structure-based design of pyridopyrimidinediones as dipeptidyl peptidase IV inhibitors (2012), Bioorg. Med. Chem. Lett., 22, 6628-6631.
[Zhang 2012] Zhang, X.; Wang, J.; Su, M.; Li, Z.; Li, J.; Li, J.; Liu, H. Discovering novel alpha-aminoacyl-containing proline derivatives with potent and selective inhibitory activity against dipeptidyl peptidase IV: design, synthesis, biological evaluation, and molecular modeling (2012), Chem. Biol. Drug Des., 80, 843-852.
[Sharma 2013] Sharma, M.; Singh, D.; Gupta, M. Synthesis and evaluation of thiouracil derivatives as dipeptidyl peptidase IV inhibitors (2013), Chem. Biol. Drug Des., 81, 257-264.
[Zhu 2013] Zhu, L.; Li, Y.; Qiu, L.; Su, M.; Wang, X.; Xia, C.; Qu, Y.; Li, J.; Li, J.; Xiong, B.; Shen, J. Design and synthesis of 4-(2,4,5-trifluorophenyl)butane-1,3-diamines as dipeptidyl peptidase IV inhibitors (2013), ChemMedChem, 8, 1104-1116.
[Li 2014] Li, Y.; Li, Z.; Zhang, J. Dipeptidyl peptidase IV reduces trophoblast invasion by inhibiting the activity of MMPs (2014), Int. J. Dev. Biol., 58, 349-353.
[Herlihy 2013] Herlihy, S.E.; Pilling, D.; Maharjan, A.S.; Gomer, R.H. Dipeptidyl peptidase IV is a human and murine neutrophil chemorepellent (2013), J. Immunol., 190, 6468-6477.
[Dimitrova 2012] Dimitrova, M.; Ivanov, I.; Todorova, R.; Stefanova, N.; Moskova-Doumanova, V.; Topouzova-Hristova, T.; Saynova, V.; Stephanova, E. Comparison of the activity levels and localization of dipeptidyl peptidase IV in normal and tumor human lung cells (2012), Tissue Cell, 44, 74-79.
[Zhang 2019] Zhang, Y.; Liu, H.; Hong, H.; Luo, Y. Purification and identification of dipeptidyl peptidase IV and angiotensin-converting enzyme inhibitory peptides from silver carp (Hypophthalmichthys molitrix) muscle hydrolysate (2019), Eur. Food Res. Technol., 245, 243-255 .
[Busek 2015] Busek, P.; Hrabal, P.; Fric, P.; Sedo, A. Co-expression of the homologous proteases fibroblast activation protein and dipeptidyl peptidase-IV in the adult human Langerhans islets (2015), Histochem. Cell Biol., 143, 497-504 .